RNF217: pathway-derived functional interactions
Reactome functional interaction network. Organism: Homo sapiens.

RNF217 acts on [catalysis, same complex, shared input] UBE2A.
RNF217 acts on and is acted on by [catalysis, same complex, shared input] RPS27A, UBA52, UBB, UBC.
RNF217 acts on and is acted on by [catalysis, shared input] BTRC, CCNF, CUL1, DTX3L, FBXL12, FBXL13, FBXL14, FBXL15, FBXL16, FBXL18, FBXL19, FBXL20, FBXL21P, FBXL22, FBXL3, FBXL4, FBXL5, FBXL7, FBXL8, FBXO10, FBXO11, FBXO15, FBXO17, FBXO2, FBXO21, FBXO22, FBXO27, FBXO30, FBXO31, FBXO32, FBXO4, FBXO40, FBXO41, FBXO44, FBXO6, FBXO7, FBXO9, FBXW10, FBXW11, FBXW12, FBXW2, FBXW4, FBXW5, FBXW7, FBXW8, FBXW9, HECTD2, HERC5, HERC6, HUWE1, LMO7, LONRF1, MIB2, MYLIP, NEDD4L, RBBP6, RBCK1, RBX1, RLIM, RNF114, RNF115, RNF144B, RNF19A, RNF19B, RNF213, SIAH1, SIAH2, SKP1, SKP2, SMURF2, SPSB1, TRIM21, TRIM36, TRIM69, TRIP12, UBR2, UNKL, WSB1, ZNRF1, ZNRF2.